fialuridine
Mus musculus, Comparative Toxicogenomics Database, MeSH C043457

Fialuridine results in decreased expression of protein:
- Alb (PMID 33022361)

Effects on cell and tissue processes:
- fialuridine affects ATP metabolic process, in Hepatocytes, Spheroids, Cellular (PMID 33022361)
- [fialuridine affects ATP metabolic process] which results in decreased abundance of Adenosine Triphosphate, in Hepatocytes, Spheroids, Cellular (PMID 33022361)
